Endosulfan degradation pathway (EAWAG Biocatalysis/Biodegradation Database)

Endosulfan Pathway Map
Endosulfan is a chlorinated cyclodiene pesticide used for over three decades in agriculture. Because it has been extensively applied directly to fields, it can be detected a considerable distance away from the original site of application. Contamination of drinking water and food, as well as detrimental effects to wildlife are important concerns (Siddique et al., 2003). The EPA allows endosulfan to be present in food no more than 0.1 to 2 ppm. i The FDA prohibits levels above 24 ppm in dry tea. High doses of endosulfan in humans primarily affect the central nervous system, resulting in respiratory depression, dry mouth, convulsions, and possibly death. Low doses have been shown to compromise the immune system, liver, kidneys and reproductive system in animals. This compound has been shown to be highly toxic with oral LD50 values ranging from 18 to 160 mg/kg in rats. For dermal exposure, LD50 values in rats ranged from 78 to 359 mg/kg (EXTOXNET).
Commercially available endosulfan exists as two diastereoisomers, alpha and beta, in a ratio of 7:3. The former is more volatile and thought to be more toxic (Siddique et al., 2003 and Lee et al., 2006). Thus, it is important to note that some microbial enzymes are specific to one isomer, or catalyze at different rates for each isomer (Kwon et al., 2005). For example, a Mycobacterium tuberculosis ESD enzyme degrades beta-endosulfan to the monoaldehyde and hydroxyether (depending on the reducing equivalent stoichiometry), but transforms alpha-endosulfan to the more toxic endosulfan sulfate (Sutherland et al., 2002a). However, oxidation of endosulfan or endosulfan sulfate by the monooxygenase encoded by ese in Arthrobacter sp. KW yields endosulfan monoalcohol (Weir et al., 2006). Both ese and esd proteins are part of the unique Two Component Flavin Dependent Monooxygenase Family, which require reduced flavin. They are conditionally expressed when no or very little sulfate or sulfite is available, and endosulfan is available to provide sulfur in these starved conditions (Sutherland et al., 2002b). The references include more details about isomer specificity and rates.
Alternatively, hydrolysis of endosulfan in some bacteria (Pseudomonas aeruginosa, Burkholderia cepaeia) yields the less toxic metabolite endosulfan diol (Kumar et al., 2006). Endosulfan can spontanteously hydrolyze to the diol in alkaline conditions, so it is difficult to separate bacterial from abiotic hydrolysis (Sutherland et al., 2002a). The diol can be converted to endosulfan ether (Hussein et al., 2007) or endosulfan hydroxyether (Lee et al., 2003) and then endosulfan lactone (Awasthi et al., 2003). Hydrolysis of endosulfan lactone yields endosulfan hydroxycarboxylate (Walse et al., 2003). These various branches of endosulfan degradation all result in desulfurization while leaving the chlorines intact, exhibiting the recalcitrance to bioremediation found in many organohalogen aromatics.
Organisms known to start this pathway: Arthrobacter sp. KW; Burkholderia cepacia; Mycobacterium sp. ESD; Pseudomonas aeruginosa; Rhodococcus erythropolis; Stenotrophomonas maltophilia.

Reactions in order from the starting compound:
1. endosulfan monooxygenase I (EC 1.14.-.-): Endosulfan (ClC1=C(Cl)C2(Cl)C3COS(=O)OCC3C1(Cl)C2(Cl)Cl) + O2 + 2H+ + 2e- => Endosulfan sulfate (ClC1=C(Cl)C2(Cl)C3COS(=O)(=O)OCC3C1(Cl)C2(Cl)Cl) + H2O; rule bt0193: di-[C,O]-substituted Sulfoxide to di-[C,O]-substituted Sulfone; reference: Lee JB, Sohn HY, Shin KS, Jo MS, Kim JE, Lee SW, Shin JW, Kum EJ, Kwon GS. J Agric Food Chem (2006) 54(23): 8824-8.
2. no enzyme named: Endosulfan (ClC1=C(Cl)C2(Cl)C3COS(=O)OCC3C1(Cl)C2(Cl)Cl) + H2O => Endosulfan diol (OCC1C(CO)C2(Cl)C(Cl)=C(Cl)C1(Cl)C2(Cl)Cl) + SO2; reference: Kumar K, Devi SS, Krishnamurthi K, Kanade GS, Chakrabarti T. Chemosphere (2007) 68(2): 317-22.
3. endosulfan monooxygenase II (EC 1.14.14.-): Endosulfan (ClC1=C(Cl)C2(Cl)C3COS(=O)OCC3C1(Cl)C2(Cl)Cl) + 2O2, 2FMNH2 => Endosulfan hydroxyether (O[C@@H]1OCC2C1[C@@]1(Cl)C(Cl)=C(Cl)[C@]2(Cl)C1(Cl)Cl) + SO3, 2H2O, 2FMN; via [((1S,4R)-1,4,5,6,7,7-hexachloro-3-formylbicyclo[2.2.1]hept-5-en-2-yl)methanolate]; reference: Sutherland TD, Horne I, Russell RJ, Oakeshott JG. Appl Environ Microbiol (2002) 68(12): 6237-45.
4. endosulfan monooxygenase II (EC 1.14.14.-): Endosulfan (ClC1=C(Cl)C2(Cl)C3COS(=O)OCC3C1(Cl)C2(Cl)Cl) + O2, FMNH2 => Endosulfan monoaldehyde (CC1C(C=O)[C@@]2(Cl)C(Cl)=C(Cl)[C@]1(Cl)C2(Cl)Cl) + SO3, H2O, FMN; reference: Sutherland TD, Horne I, Russell RJ, Oakeshott JG. Appl Environ Microbiol (2002) 68(12): 6237-45.
5. endosulfan sulfate monooxygenase (EC 1.14.14.-): Endosulfan (ClC1=C(Cl)C2(Cl)C3COS(=O)OCC3C1(Cl)C2(Cl)Cl) + O2, FMNH2 => Endosulfan monoalcohol (OCC1C(=C)[C@@]2(Cl)C(Cl)=C(Cl)[C@]1(Cl)C2(Cl)Cl) + FMN, H2O + SO3; via [Endosulfan hemisulfite]; reference: Weir KM, Sutherland TD, Horne I, Russell RJ, Oakeshott JG. Appl Environ Microbiol (2006) 72(5): 3524-30.
6. endosulfan sulfate monooxygenase (EC 1.14.14.-): Endosulfan sulfate (ClC1=C(Cl)C2(Cl)C3COS(=O)(=O)OCC3C1(Cl)C2(Cl)Cl) + O2, FMNH2 => Endosulfan hemisulfate (OS(=O)(=O)OCC1C(=C)[C@@]2(Cl)C(Cl)=C(Cl)[C@]1(Cl)C2(Cl)Cl) + FMN + H2O; via [Hydroxyendosulfan sulfate]; reference: Weir KM, Sutherland TD, Horne I, Russell RJ, Oakeshott JG. Appl Environ Microbiol (2006) 72(5): 3524-30.
7. endosulfan sulfate hydrolase (EC 3.1.6.-): Endosulfan sulfate (ClC1=C(Cl)C2(Cl)C3COS(=O)(=O)OCC3C1(Cl)C2(Cl)Cl) + H2O => Endosulfan diol (OCC1C(CO)C2(Cl)C(Cl)=C(Cl)C1(Cl)C2(Cl)Cl) + SO3; rule bt0143: Alkyl or aryl sulfate to Alkyl or aryl 1-ol; rule bt0143: Alkyl or aryl sulfate to Alkyl or aryl 1-ol; reference: Martens R. Appl Environ Microbiol (1976) 31(6): 853-8.
8. endosulfan diol hydrolyase (cyclizing) (EC 3.3.2.-): Endosulfan diol (OCC1C(CO)C2(Cl)C(Cl)=C(Cl)C1(Cl)C2(Cl)Cl) => Endosulfan ether (ClC1=C(Cl)C2(Cl)C3COCC3C1(Cl)C2(Cl)Cl) + H2O; rule bt0370: 1,2-Dimethanol aliphatic ring to Tetrahydrofuran derivative; reference: Hussain S, Arshad M, Saleem M, Khalid A. Biodegradation (2007) 18(6): 731-40.
9. endosulfan diol dehydrogenase (EC 1.1.-.-): Endosulfan diol (OCC1C(CO)C2(Cl)C(Cl)=C(Cl)C1(Cl)C2(Cl)Cl) + H+ => Endosulfan hydroxyether (O[C@@H]1OCC2C1[C@@]1(Cl)C(Cl)=C(Cl)[C@]2(Cl)C1(Cl)Cl) + 3H+ + 2e-; via [((1S,4R)-1,4,5,6,7,7-hexachloro-3-formylbicyclo[2.2.1]hept-5-en-2-yl)methanolate]; reference: Lee SE, Kim JS, Kennedy IR, Park JW, Kwon GS, Koh SC, Kim JE. J Agric Food Chem (2003) 51(5): 1336-40.
10. endosulfan hydroxyether dehydrogenase (EC 1.1.-.-): Endosulfan hydroxyether (O[C@@H]1OCC2C1[C@@]1(Cl)C(Cl)=C(Cl)[C@]2(Cl)C1(Cl)Cl) => Endosulfan lactone (ClC1=C(Cl)[C@]2(Cl)C3C(COC3=O)[C@@]1(Cl)C2(Cl)Cl) + 2H+ + 2e-; rule bt0002: secondary Alcohol to Ketone; reference: Kullman SW, Matsumura F. Appl Environ Microbiol (1996) 62(2): 593-600.
11. endosulfan hemisulfate sulfatase (EC 3.1.6.-): Endosulfan hemisulfate (OS(=O)(=O)OCC1C(=C)[C@@]2(Cl)C(Cl)=C(Cl)[C@]1(Cl)C2(Cl)Cl) + H2O => Endosulfan monoalcohol (OCC1C(=C)[C@@]2(Cl)C(Cl)=C(Cl)[C@]1(Cl)C2(Cl)Cl) + 2H+, SO4; rule bt0143: Alkyl or aryl sulfate to Alkyl or aryl 1-ol; reference: Weir KM, Sutherland TD, Horne I, Russell RJ, Oakeshott JG. Appl Environ Microbiol (2006) 72(5): 3524-30.
12. endosulfan ether monooxygenase (EC 1.14.-.-): Endosulfan ether (ClC1=C(Cl)C2(Cl)C3COCC3C1(Cl)C2(Cl)Cl) + O2 + 2H+ + 2e- => Endosulfan hydroxyether (O[C@@H]1OCC2C1[C@@]1(Cl)C(Cl)=C(Cl)[C@]2(Cl)C1(Cl)Cl) + H2O; rule bt0073: 2-unsubstituted Cyclic ether to 2-Hydroxy cyclic ether; reference: Lee SE, Kim JS, Kennedy IR, Park JW, Kwon GS, Koh SC, Kim JE. J Agric Food Chem (2003) 51(5): 1336-40.
13. endosulfan lactone lactonase (EC 3.1.1.-): Endosulfan lactone (ClC1=C(Cl)[C@]2(Cl)C3C(COC3=O)[C@@]1(Cl)C2(Cl)Cl) + H2O => Endosulfan hydroxycarboxylate (OCC1C(C([O-])=O)[C@@]2(Cl)C(Cl)=C(Cl)[C@]1(Cl)C2(Cl)Cl) + H+; rule bt0024: Lactone to Hydroxycarboxylate; reference: Walse SS, Scott GI, Ferry JL. J Environ Monit (2003) 5(3): 373-9.

Text map:
                              Endosulfan                                  Endosulfan                      Endosulfan
                     Stenotrophomonas maltophilia                   Psueodmonas aeruginosa            Mycobacterium sp. ESD
                       Rhodococcus erythropolis                      Burkholderia cepacia                    | |
                          Arthrobacter sp. KW                                  |                             | |
                         /        |                                            |                             | |
                        /         | endosulfan                                 | A                           | | endosulfan
                       /          | monooxygenase I                            |                             | | monooxygenase II
                      /           |                                            |                             | |
                     /            |                 endosulfan                 |                             | |
                    /             v              sulfate hydrolase             v                             | |
                   /      Endosulfan sulfate  ---------------------->  Endosulfan diol                       / |
                  /               |                                          / |                            /  |
                  |               |                                         /  |                           /   |
                  |               |                                        /   |                          /    |
       endosulfan |               | endosulfan          endosulfan diol   /    | endosulfan diol         /     |
          sulfate |               | sulfate                  hydrolyase  /     | dehydrogenase          /      v
    monooxygenase |               | monooxygenase           (cyclizing) /      |                       /   Endosulfan
                  |               |                                    /       |                      /   monoaldehyde
                  |               v                                   v        |                     /
                  |      Endosulfan hemisulfate                   Endosulfan   |                    /
                   \              |                                 ether      |                   /
                    \             |                                    \       |       +----------+
                     \            | endosulfan                          \      |      /  endosulfan
                      \           | hemisulfate                          \     |     / monooxygenase II
                       \          | sulfatase                endosulfan   \    |    /
                        \         |                               ether    \   |   /
                         \        |                       monooxygenase     \  |  /
                          v       v                                          \ | /
                         Endosulfan monoalcohol                              | | |
                                                                             v v v
                                                                           Endosulfan
                                                                          hydroxyether
                                                                               |
                                                                               |
                                                                               | endosulfan
                                                                               | hydroxyether
                                                                               | dehydrogenase
                                                                               |
                                                                               v
                                                                           Endosulfan
                                                                            lactone
                                                                               |
                                                                               |
                                                                               | endosulfan
                                                                               | lactone
                                                                               | lactonase
                                                                               |
                                                                               v
                                                                           Endosulfan
                                                                        hydroxycarboxylate